MNXR120297: reaction in the MetaNetX namespace

Reaction: di-trans,octa-cis-undecaprenyl diphosphate (MNXM1364683) + a mature peptidoglycan with L,D cross-links (meso-diaminopimelate containing) (MNXM148806) + H(+) (MNXM1) = a nascent peptidoglycan with L,D cross links (meso-diaminopimelate containing) (MNXM147994)
Mass and charge balanced.
Compounds:
- di-trans,octa-cis-undecaprenyl diphosphate (MNXM1364683; chebi:58405), C55H89O7P2, charge -3, SMILES CC(C)=CCC/C(C)=C/CC/C(C)=C/CC/C(C)=C\CC/C(C)=C\CC/C(C)=C\CC/C(C)=C\CC/C(C)=C\CC/C(C)=C\CC/C(C)=C\CC/C(C)=C\COP(=O)([O-])OP(=O)([O-])[O-]
- a mature peptidoglycan with L,D cross-links (meso-diaminopimelate containing) (MNXM148806; metacycM:CPD-17988), C71H106N13O39*3, charge -4, SMILES [*]O[C@@H]1O[C@H](CO)[C@@H](O[C@@H]2O[C@H](CO)[C@@H](O[*])[C@H](O)[C@H]2NC(C)=O)[C@H](O[C@H](C)C(=O)N[C@@H](C)C(=O)N[C@H](CCC(=O)N[C@@H](CCC[C@@H](NC(=O)[C@H](CCC[C@@H]([NH3+])C(=O)[O-])NC(=O)CC[C@@H](NC(=O)[C@H](C)NC(=O)[C@@H](C)O[C@H]2[C@H](O[C@@H]3O[C@H](CO)[C@@H](O[*])[C@H](O)[C@H]3NC(C)=O)C3COC(O3)[C@@H]2NC(C)=O)C(=O)[O-])C(=O)[O-])C(=O)N[C@H](C)C(=O)[O-])C(=O)[O-])[C@H]1NC(C)=O
- H(+) (MNXM1; mnx:PROTON), H, charge 1, SMILES [H+]
- a nascent peptidoglycan with L,D cross links (meso-diaminopimelate containing) (MNXM147994; metacycM:CPD-17947), C126H196N13O46P2*3, charge -6, SMILES [*]O[C@@H]1O[C@H](CO)[C@@H](O[C@@H]2O[C@H](CO)[C@@H](O[*])[C@H](O)[C@H]2NC(C)=O)[C@H](O[C@H](C)C(=O)N[C@@H](C)C(=O)N[C@H](CCC(=O)N[C@@H](CCC[C@@H](NC(=O)[C@H](CCC[C@@H]([NH3+])C(=O)[O-])NC(=O)CC[C@@H](NC(=O)[C@H](C)NC(=O)[C@@H](C)O[C@@H]2[C@@H](NC(C)=O)[C@@H](OP(=O)([O-])OP(=O)([O-])OC/C=C(/C)CC/C=C(/C)CC/C=C(/C)CC/C=C(/C)CC/C=C(/C)CC/C=C(/C)CC/C=C(/C)CC/C=C(/C)CC/C=C(\C)CC/C=C(\C)CCC=C(C)C)O[C@H](CO)[C@H]2O[C@@H]2O[C@H](CO)[C@@H](O[*])[C@H](O)[C@H]2NC(C)=O)C(=O)[O-])C(=O)[O-])C(=O)N[C@H](C)C(=O)[O-])C(=O)[O-])[C@H]1NC(C)=O

The same reaction in each source database:
- MetaCyc RXN-16690: a nascent peptidoglycan with L,D cross links (meso-diaminopimelate containing) => a mature peptidoglycan with L,D cross-links (meso-diaminopimelate containing) + di-trans,octa-cis-undecaprenyl diphosphate + H+
